Reaction: Pail hs 20 4 20 4 (MNXM147543) + ATP (MNXM3) = Pail4p hs 20 4 20 4 (MNXM147576) + ADP (MNXM40333)
Not balanced or not checked.
Compounds:
- Pail hs 20 4 20 4 (MNXM147543; biggM:pail_hs_20_4_20_4)
- ATP (MNXM3; chebi:30616), C10H12N5O13P3, charge -4, SMILES NC1=NC=NC2=C1N=CN2[C@@H]1O[C@H](COP(=O)([O-])OP(=O)([O-])OP(=O)([O-])[O-])[C@@H](O)[C@H]1O
- Pail4p hs 20 4 20 4 (MNXM147576; biggM:pail4p_hs_20_4_20_4)
- ADP (MNXM40333; chebi:456216), C10H12N5O10P2, charge -3, SMILES NC1=NC=NC2=C1N=CN2[C@@H]1O[C@H](COP(=O)([O-])OP(=O)([O-])[O-])[C@@H](O)[C@H]1O

The same reaction in each source database:
- BiGG: ADP C10H12N5O10P2 + H+ + Pail4p hs 20 4 20 4[c] = ATP C10H12N5O13P3 + Pail hs 20 4 20 4[c]

Names: PIK4 20 4 20 4

Source identifiers: BiGG PIK4_20_4_20_4
MetaNetX MNXR102842
